# AIP-4
KEGG compound C21243

## Properties
  Sequence: Tyr Ser Thr Cys Tyr Phe Ile Met (Thioester bridge: 4-8)
  Type: Peptide
  Organism: Staphylococcus aureus [SAUE:RSAU_001870]

## Pathways
  Two-component system (map02020)
  Quorum sensing (map02024)

## Cross-references
  PubChem: 316933523
